MNXR149673: R06738

Reaction: (S)-nicotine = (S)-nornicotine
Not balanced or not checked.
Compounds:
- (S)-nicotine (MNXM727560; chebi:59806), C10H15N2, charge 1, SMILES C[NH+]1CCC[C@H]1C1=CN=CC=C1
- (S)-nornicotine (MNXM738480; chebi:190184), C9H13N2, charge 1, SMILES C1=CC([C@@H]2CCC[NH2+]2)=CN=C1

The same reaction in each source database:
- ModelSEED rxn04569 (R06738): Nicotine = Nornicotine
- ModelSEED rxn24719 (RXN-8248.v): Nicotine = Nornicotine
